Automatic matches of the figure's words to Homo sapiens gene names (unchecked): DNMT1, METTL4, MT-ND4, PCNA, MMP2, TFAM, NLRP3

Caption: Role and molecular mechanisms of mtDNA methylation in atherosclerosis. In human umbilical artery VSMCs, PDGF-BB triggers DNMT1 translocation to mitochondria, catalyzing 5mC methylation of mtDNA D-loop to suppress respiratory chain genes (ND4, COX I, ATP6), reducing ATP synthesis and VSMC contractility to promote atherosclerosis. In a mouse carotid ligation model, Glut10 enhances mitochondrial DHA transport, converting to vitamin C to activate TET2/3 for 5hmC demethylation of mtDNA D-loop, increasing ATP production and oxygen consumption to drive VSMC phenotypic switch from synthetic (PCNA/MMP2) to contractile (αSMA/SM22α), inhibiting neointimal formation. Squared-shaped VSMCs (synthetic phenotype) suppress nuclear cPLA2, leading to reduced activation of the PI3K/AKT signaling pathway and promoting DNMT1 mitochondrial translocation for high mtDNA D-loop 5mC methylation, suppressing respiratory chain complex genes (I/IV), reducing ATP and contractility to accelerate atherosclerosis. In plaque-associated macrophages, METTL4 expression is upregulated, which catalyzes 6mA methylation at MT-ATP6 promoter, inhibiting TFAM binding, reducing ATP synthase activity, inducing mitochondrial dysfunction and NLRP3 inflammasome activation to exacerbate atherosclerosis. The graph was created with biorender.com (agreement number: SS28HOLCVJ)
Paper: Mitochondrial DNA methylation: State-of-the-art in molecular mechanisms and disease implications. Meng-ting Yin, et al. J Adv Res. 2026 May;83(NA). PMC13131407, F4
Pathway figure: Role and molecular mechanisms of mtDNA methylation in atherosclerosis
